Dimethylallyl diphosphate biosynthesis in Pelodictyon phaeoclathratiforme (strain DSM 5477 / BU-1)

Class: Isoprenoid biosynthesis

Sub-pathway: dimethylallyl diphosphate from (2E)-4-hydroxy-3-methylbutenyl diphosphate
Step 1 of 1: 4-hydroxy-3-methylbut-2-enyl diphosphate reductase, gene ispH (Ppha_0448), UniProt B4SCU0, EC 1.17.7.4
  isopentenyl diphosphate + 2 oxidized [2Fe-2S]-[ferredoxin] + H2O = (2E)-4-hydroxy-3-methylbut-2-enyl diphosphate + 2 reduced [2Fe-2S]-[ferredoxin] + 2 H(+) [RHEA:24488]
  dimethylallyl diphosphate + 2 oxidized [2Fe-2S]-[ferredoxin] + H2O = (2E)-4-hydroxy-3-methylbut-2-enyl diphosphate + 2 reduced [2Fe-2S]-[ferredoxin] + 2 H(+) [RHEA:24825]
  Cofactors: [4Fe-4S] cluster
  Evidence for the pathway: by sequence model
